Organism: Shewanella frigidimarina (strain NCIMB 400)

Sub-pathway: UMP from uracil
Step 1 of 1: Uracil phosphoribosyltransferase, gene upp (Sfri_1453), UniProt Q084L0, EC 2.4.2.9
  UMP + diphosphate = 5-phospho-alpha-D-ribose 1-diphosphate + uracil [RHEA:13017]
  Cofactors: Mg(2+)
  Regulation: Allosterically activated by GTP.
  Evidence for the pathway: by sequence model

Sub-pathway: UMP from uridine
Step 1 of 1: Uridine kinase, gene udk (Sfri_2244), UniProt Q081H5, EC 2.7.1.48
  uridine + ATP = UMP + ADP + H(+) [RHEA:16825]
  cytidine + ATP = CMP + ADP + H(+) [RHEA:24674]
  Location: Cytoplasm
  Evidence for the pathway: by sequence model

Pathway: UMP biosynthesis via salvage pathway (pyrimidine metabolism) in Shewanella frigidimarina (strain NCIMB 400).
